Tetrachlorodibenzodioxin
Artemia, Comparative Toxicogenomics Database, MeSH D013749

Tetrachlorodibenzodioxin results in decreased expression of mRNA:
- COL1A2, COL2A1, SOX9, SP7 (PMID 22020769)

Tetrachlorodibenzodioxin results in decreased expression of protein:
- COL1A2, PCNA (PMID 22020769)

Tetrachlorodibenzodioxin results in increased expression of mRNA:
- CYP1A1 (PMID 22020769)
